# endo-1,3(4)-beta-glucanase
EC 3.2.1.6
Class: Hydrolases > Glycosylases > Glycosidases, i.e. enzymes that hydrolyse O- and S-glycosyl compounds
Systematic name: 3(or 4)-beta-D-glucan 3(4)-glucanohydrolase
Also called: endo-1,3-beta-D-glucanase; laminarinase; laminaranase; beta-1,3-glucanase; beta-1,3-1,4-glucanase; endo-1,3-beta-glucanase; endo-beta-1,3(4)-glucanase; endo-beta-1,3-1,4-glucanase; endo-beta-(1->3)-D-glucanase; endo-1,3-1,4-beta-D-glucanase; endo-beta-(1-3)-D-glucanase; endo-beta-1,3-glucanase IV; endo-1,3-beta-D-glucanase; 1,3-(1,3; 1,4)-beta-D-glucan 3(4)-glucanohydrolase

[Reaction]
- Endohydrolysis of (1->3)- or (1->4)-linkages in beta-D-glucans when the glucose residue whose reducing group is involved in the linkage to be hydrolysed is itself substituted at C-3

[Comment]
- Substrates include laminarin, lichenin and cereal D-glucans; different from EC 3.2.1.52 beta-N-acetylhexosaminidase.

[Orthologs]
- endo-1,3(4)-beta-glucanase (K01180): budding yeast ACF2, DSE4; Arabidopsis AT1G18310, AT5G15870

[History]
- EC 3.2.1.6 created 1961, modified 1976

[References]
- Barras DR and Stone BA. Beta-1,3-glucan hydrolases from Euglena gracilis. I. The nature of the hydrolases. Biochim Biophys Acta 191:329-41 (1969) PMID:5354264
- Barras DR and Stone BA. Beta-1,3-glucan hydrolases from Euglena gracilis. II. Purification and properties of the beta-1,3-glucan exo-hydrolase. Biochim Biophys Acta 191:342-53 (1969) PMID:5354265
- Cunningham LW and Manners DJ. Enzymic degradation of lichenin. Biochem J 80:42 (1961)
- REESE ET and MANDELS M. Beta-D-1, 3 Glucanases in fungi. Can J Microbiol 5:173-85 (1959) PMID:13638895
- Sova VV et al. Purification and some properties of beta-1,3-glucan glucanohydrolase from the crystalline style of bivalvia, Spisula sachalinensis. Biochim Biophys Acta 212:111-5 (1970) PMID:5500926
